Regulon: FruR regulon
Species: Vibrio angustum S14
Database: RegPrecise 3
Biological process: Fructose utilization
Effector: Fructose-1-phosphate; Fructose-1,6-diphosphate
Regulator family: LacI
Regulator locus tag: VAS14_01976
Regulog: FruR - Vibrionales
Regulator type: Transcription factor
Regulation mode: repressor
Size: 4 genes in 2 operons
Method: comparative genomics reconstruction; positions are relative to the first gene's start codon

Regulated operons:
Operon fruB-fruK-fruA
  Sites: GCTGAAACGATTCAGT at -149 (score 5.5); ACTGAAAGGTTTCAGC at -127 (score 4.8); GCTGAAACGATTCAGC at -52 (score 5.5)
  fruB (VAS14_01981): Fructose-specific phosphocarrier protein HPr (EC 2.7.1.69) / PTS system, fructose-specific IIA component (EC 2.7.1.69)
  fruK (VAS14_01986): 1-phosphofructokinase (EC 2.7.1.56)
  fruA (VAS14_01991): PTS system, fructose-specific IIB component (EC 2.7.1.69) / PTS system, fructose-specific IIC component (EC 2.7.1.69)
Operon fruR
  Sites: GCTGAATCGTTTCAGC at -270 (score 5.6); GCTGAAACCTTTCAGT at -195 (score 5); ACTGAATCGTTTCAGC at -173 (score 5.2)
  fruR (VAS14_01976): Fructose operon transcriptional regulator FruR, LacI family
